Drug: Itareparib (USAN/INN)
KEGG drug D13285

## Properties
Formula: C20H26FN3O2
Exact mass: 359.2009
Mol weight: 359.44

## Efficacy
Antineoplastic, PARP1 inhibitor

## Targets
PARP1

## Pathways of the targets
Base excision repair (hsa03410)
NF-kappa B signaling pathway (hsa04064)
Apoptosis (hsa04210)
Necroptosis (hsa04217)

## Class
Antineoplastic
DG02942  PARP inhibitor

## Classification
Drug groups > Antineoplastic > DG02942  PARP inhibitor
Target-based classification of drugs > Enzymes > Transferases (EC2) > Pentosyltransferases > PARP1

## Comment
Treatment of solid tumors

## Cross-references
CAS: 1606995-47-4
PubChem: 527701188
